References for The Anti-Fungal Pore-forming Peptide (Bac8c) Family (TC 1.D.134)

Lee, W. and D.G. Lee. (2015). Fungicidal mechanisms of the antimicrobial peptide Bac8c. Biochim. Biophys. Acta. 1848: 673-679.